C8x-C8y:*-O1a:C8y+C8y-C8y+C8y
KEGG reaction class RC00236 (atom-type changes at the reaction centre, the different atoms and the matched atoms)

Substrate-product pairs
  5-Methoxy-2-methyl-3-(all-trans-polyprenyl)benzene-1,4-diol / 3-Demethylubiquinol
  2-Heptyl-3-hydroxy-quinolone / 2-Heptyl-4(1H)-quinolone
  3,4-Dihydroxy-9,10-secoandrosta-1,3,5(10)-triene-9,17-dione / 3-Hydroxy-9,10-secoandrosta-1,3,5(10)-triene-9,17-dione
  Aklavinone / epsilon-Rhodomycinone
  Taxifolin / 2,3-Dihydrogossypetin
  Tetrachlorohydroquinone / 2,3,5,6-Tetrachlorophenol
  5-Iodo-2-methoxyorsellinate-[acp] / 3-Hydroxy-5-iodo-2-methoxyorsellinate-[acp]
  Naphthalene-1,2-diol / 2-Naphthol
  1,2,3-Trihydroxybenzene / Resorcinol
  1-Hydroxy-2-naphthoate / 2-Naphthoic acid
  3-(2,3-Dihydroxyphenyl)propanoate / 3-(3-Hydroxyphenyl)propanoic acid
  Protorifamycin I / Rifamycin W
  trans-3-Hydroxycinnamate / trans-2,3-Dihydroxycinnamate
  3,6,8-Trihydroxy-2-naphthoate / 3,6,7,8-Tetrahydroxy-2-naphthoate
  Alangimarckine / Deoxytubulosine
  Ferruginol / 11-Hydroxyferruginol
  Sugiol / 11-Hydroxysugiol
  Fraxetin / Sideretin
  4-Hydroxy-6-methylpretetramide / 6-Methylpretetramide
  3-Cresol / 2,3-Dihydroxytoluene
  (S)-cis-N-Methylcanadine / (S)-1-Hydroxy-cis-N-methylcanadine
  2,3-Dihydroxybenzoate / 3-Hydroxybenzoate
  Scopoletin / Fraxetin
  Naringenin / 5,7,8-Trihydroxy-2-(4-hydroxyphenyl)-2,3-dihydro-4H-chromen-4-one
  Orcinol / 2,3,5-Trihydroxytoluene

Reactions
  5-Methoxy-2-methyl-3-(all-trans-polyprenyl)benzene-1,4-diol + Prephenate + Acceptor <=> 3-Demethylubiquinol + Phenylpyruvate + CO2 + Reduced acceptor (R13441)
  2-Heptyl-4(1H)-quinolone + NADH + H+ + Oxygen <=> 2-Heptyl-3-hydroxy-quinolone + NAD+ + H2O (R10467)
  3-Hydroxy-9,10-secoandrosta-1,3,5(10)-triene-9,17-dione + Reduced FMN + Oxygen <=> 3,4-Dihydroxy-9,10-secoandrosta-1,3,5(10)-triene-9,17-dione + FMN + H2O (R09819)
  Aklavinone + NADPH + H+ + Oxygen <=> epsilon-Rhodomycinone + NADP+ + H2O (R06683)
  Taxifolin + Oxygen + NADH + H+ <=> 2,3-Dihydrogossypetin + NAD+ + H2O (R03637)
  2,3,5,6-Tetrachlorophenol + NADPH + H+ + Oxygen <=> Tetrachlorohydroquinone + NADP+ + H2O (R07191)
  Taxifolin + Oxygen + NADPH + H+ <=> 2,3-Dihydrogossypetin + NADP+ + H2O (R03638)
  5-Iodo-2-methoxyorsellinate-[acp] <=> 3-Hydroxy-5-iodo-2-methoxyorsellinate-[acp] (R11415)
  2-Naphthol + NADPH + Oxygen + H+ <=> Naphthalene-1,2-diol + NADP+ + H2O (R07020)
  1,2,3-Trihydroxybenzene + NADP+ + H2O <=> Resorcinol + Oxygen + NADPH + H+ (R05250)
  2-Naphthoic acid + FADH2 + Oxygen <=> 1-Hydroxy-2-naphthoate + FAD + H2O (R06902)
  3-(3-Hydroxyphenyl)propanoic acid + Oxygen + NADH + H+ <=> 3-(2,3-Dihydroxyphenyl)propanoate + H2O + NAD+ (R06786)
  Protorifamycin I <=> Rifamycin W (R06598)
  trans-3-Hydroxycinnamate + Oxygen + NADH + H+ <=> trans-2,3-Dihydroxycinnamate + H2O + NAD+ (R06787)
  5-Methoxy-2-methyl-3-(all-trans-polyprenyl)benzene-1,4-diol + Reduced acceptor + Oxygen <=> 3-Demethylubiquinol + Acceptor + H2O (R12067)
  3,6,8-Trihydroxy-2-naphthoate + Reduced acceptor + Oxygen <=> 3,6,7,8-Tetrahydroxy-2-naphthoate + Acceptor + H2O (R11387)
  Deoxytubulosine <=> Alangimarckine (R05896)
  Ferruginol + [Reduced NADPH---hemoprotein reductase] + Oxygen <=> 11-Hydroxyferruginol + [Oxidized NADPH---hemoprotein reductase] + H2O (R11951)
  Sugiol + [Reduced NADPH---hemoprotein reductase] + Oxygen <=> 11-Hydroxysugiol + [Oxidized NADPH---hemoprotein reductase] + H2O (R11988)
  Fraxetin + [Reduced NADPH---hemoprotein reductase] + Oxygen <=> Sideretin + [Oxidized NADPH---hemoprotein reductase] + H2O (R12223)
  6-Methylpretetramide + NADPH + Oxygen + H+ <=> 4-Hydroxy-6-methylpretetramide + NADP+ + H2O (R05463)
  3-Cresol + Oxygen + NADPH + H+ <=> 2,3-Dihydroxytoluene + NADP+ + H2O (R03566)
  (S)-cis-N-Methylcanadine + [Reduced NADPH---hemoprotein reductase] + Oxygen <=> (S)-1-Hydroxy-cis-N-methylcanadine + [Oxidized NADPH---hemoprotein reductase] + H2O (R11687)
  3-Hydroxybenzoate + Reduced acceptor + Oxygen <=> 2,3-Dihydroxybenzoate + Acceptor + H2O (R01508)
  Scopoletin + NADPH + Oxygen + H+ <=> Fraxetin + NADP+ + H2O (R12878)
  Scopoletin + 2-Oxoglutarate + Oxygen <=> Fraxetin + Succinate + CO2 (R12222)
  Naringenin <=> 5,7,8-Trihydroxy-2-(4-hydroxyphenyl)-2,3-dihydro-4H-chromen-4-one (R13074)
  Orcinol + Oxygen + NADH + H+ <=> 2,3,5-Trihydroxytoluene + NAD+ + H2O (R02830)

Pathways
  Ubiquinone and other terpenoid-quinone biosynthesis (rn00130)
  Tetracycline biosynthesis (rn00253)
  Phenylalanine metabolism (rn00360)
  Benzoate degradation (rn00362)
  Phenazine biosynthesis (rn00405)
  Toluene degradation (rn00623)
  Naphthalene degradation (rn00626)
  Diterpenoid biosynthesis (rn00904)
  Degradation of flavonoids (rn00946)
  Isoquinoline alkaloid biosynthesis (rn00950)
  Metabolism of xenobiotics by cytochrome P450 (rn00980)
  Steroid degradation (rn00984)
  Biosynthesis of various plant secondary metabolites (rn00999)
  Biosynthesis of type II polyketide products (rn01057)
  Biosynthesis of enediyne antibiotics (rn01059)
  Metabolic pathways (rn01100)
  Biosynthesis of secondary metabolites (rn01110)
  Microbial metabolism in diverse environments (rn01120)
  Degradation of aromatic compounds (rn01220)
  Biosynthesis of cofactors (rn01240)

Orthologs
  3-demethoxyubiquinol 3-hydroxylase [EC:1.14.99.60] (K03184)
  phenol 2-monooxygenase (NADPH) [EC:1.14.13.7] (K03380)
  3-(3-hydroxy-phenyl)propionate hydroxylase [EC:1.14.13.127] (K05712)
  3-demethoxyubiquinol 3-hydroxylase [EC:1.14.99.60] (K06134)
  6-methylpretetramide 4-monooxygenase [EC:1.14.13.232] (K14253)
  2-naphthoate monooxygenase (K14586)
  aklavinone 12-hydroxylase [EC:1.14.13.180] (K15950)
  3-hydroxy-9,10-secoandrosta-1,3,5(10)-triene-9,17-dione monooxygenase [EC:1.14.14.12] (K16047)
  3-hydroxy-9,10-secoandrosta-1,3,5(10)-triene-9,17-dione monooxygenase reductase component [EC:1.5.1.-] (K16048)
  2-heptyl-3-hydroxy-4(1H)-quinolone synthase [EC:1.14.13.182] (K17940)
  (S)-N-methylcanadine 1-hydroxylase [EC:1.14.14.166] (K20621)
  cytochrome P450 monooxygenase [EC:1.14.-.-] (K21222)
  orsellenic acid P450 oxidase [EC:1.14.-.-] (K21257)
  ferruginol monooxygenase / sugiol synthase [EC:1.14.14.60 1.14.14.65] (K22635)
  ferruginol synthase / ferruginol monooxygenase [EC:1.14.14.175 1.14.14.60] (K22636)
  fraxetin 5-hydroxylase [EC:1.14.14.164] (K23136)
  scopoletin 8-hydroxylase [EC:1.14.11.60] (K23145)
  2-(all-trans-polyprenyl)phenol 6-hydroxylase (prephenate) UbiU [EC:1.97.1.15] (K24844)
  2-(all-trans-polyprenyl)phenol 6-hydroxylase (prephenate) UbiV [EC:1.97.1.15] (K24845)
  cytochrome P450 family 71 subfamily AZ [EC:1.14.14.-] (K25523)
  naringenin degradation protein FdeD (K26179)
  naringenin degradation protein FdeE (K26180)
